# BRO1

Organism: Saccharomyces cerevisiae S288C
Source: Gene Ontology annotations (SGD)

Activated targets (1):
- DOA4 (S000002476), ubiquitin-specific protease DOA4: target of deubiquitinase activator activity, direct assay, PMID 17446860

Regulator gene: S000006005, Bro1p
